Type: synthetic organic

Targets:
1. 5-HT1A receptor [HTR1A] (agonist, full agonist; pKi 7.6; human; PMID 10381763)
2. 5-HT1B receptor [HTR1B] (agonist, full agonist; pKi 9.4; human; PMID 10381763)
3. 5-HT1B receptor [Htr1b] (agonist, partial agonist; pKi 9.7; rat; PMID 10381763)
4. 5-HT1D receptor [HTR1D] (agonist, full agonist; pKi 9.3; human; PMID 10381763)
5. 5-HT1D receptor [Htr1d] (agonist, full agonist; pKi 9.6; rat; PMID 10381763)
6. 5-ht1e receptor [HTR1E] (agonist, full agonist; pKi 5.9; human; PMID 10381763)
7. 5-HT1F receptor [HTR1F] (agonist, full agonist; pKi 5.5; human; PMID 10381763)
8. 5-HT2A receptor [HTR2A] (agonist, full agonist; pKi 6.7; human; PMID 10381763)
9. 5-HT5A receptor [HTR5A] (agonist, full agonist; pKi 6.1; human; PMID 10381763)
10. 5-HT6 receptor [HTR6] (agonist, partial agonist; pKi 5.6; human; PMID 10381763)

Ligand: donitriptan